Role of perforin 1 in merozoite egress

Organism: Plasmodium falciparum 3D7
Source: Malaria Parasite Metabolic Pathways (MPMP)

Category: Cell-Cell Interactions > Motility

Roles in the map and the genes that fill them:
- perforin: PF3D7_0408700 (perforin-like protein 1); PF3D7_0819200 (perforin-like protein 5); PF3D7_0819400 (perforin-like protein 4); PF3D7_1216700 (perforin-like protein 2)
- perforin; membrane attack ookinete protein, putative: PF3D7_0923300 (perforin-like protein 3)
